# SH3 domain-containing kinase-binding protein 1
KEGG ortholog K12470
Symbol: SH3KBP1, CIN85

Pathways:
  Endocytosis (map04144)

Diseases:
  Agammaglobulinemias (H00085)

Functional classification:
  KEGG Orthology (KO) > Brite Hierarchies > Protein families: genetic information processing > Membrane trafficking
  Membrane trafficking > Endocytosis > Clathrin-mediated endocytosis > Other core components
  Membrane trafficking > Others > Actin-binding proteins > Nucleation-promoting factors (NPFs)

Genes in model organisms:
  Homo sapiens (human): SH3KBP1
  Mus musculus (house mouse): Sh3kbp1
  Rattus norvegicus (rat): Sh3kbp1
  Danio rerio (zebrafish): sh3kbp1

References:
  Kowanetz K et al. CIN85 associates with multiple effectors controlling intracellular trafficking of epidermal growth factor receptors. Mol Biol Cell 15:3155-66 (2004) doi:10.1091/mbc.E03-09-0683
  Aissouni Y et al. CIN85 regulates the ability of MEKK4 to activate the p38 MAP kinase pathway. Biochem Biophys Res Commun 338:808-14 (2005) doi:10.1016/j.bbrc.2005.10.032
